An enzyme

[Reaction]
- UDP-N-acetyl-alpha-D-glucosamine + 1D-myo-inositol 3-phosphate = 1-O-(2-acetamido-2-deoxy-alpha-D-glucopyranosyl)-1D-myo-inositol 3-phosphate + UDP

[Reactions in KEGG]
- UDP-N-acetyl-alpha-D-glucosamine + 1D-myo-Inositol 3-phosphate <=> 1-O-(2-Acetamido-2-deoxy-alpha-D-glucopyranosyl)-1D-myo-inositol 3-phosphate + UDP (R09634)

[Substrates]
- UDP-N-acetyl-alpha-D-glucosamine; 1D-myo-inositol 3-phosphate

[Products]
- 1-O-(2-acetamido-2-deoxy-alpha-D-glucopyranosyl)-1D-myo-inositol 3-phosphate; UDP

This enzyme is D-inositol-3-phosphate glycosyltransferase.
EC 2.4.1.250
Class: Transferases > Glycosyltransferases > Hexosyltransferases
Systematic name: UDP-N-acetyl-alpha-D-glucosamine:1D-myo-inositol 3-phosphate alpha-D-glycosyltransferase (configuration-retaining)
Also called: mycothiol glycosyltransferases; MshA; UDP-N-acetyl-D-glucosamine:1D-myo-inositol 3-phosphate alpha-D-glycosyltransferase

[Comment]
- The enzyme, which belongs to the GT-B fold superfamily, catalyses the first dedicated reaction in the biosynthesis of mycothiol [1]. The substrate was initially believed to be inositol, but eventually shown to be D-myo-inositol 3-phosphate [2]. A substantial conformational change occurs upon UDP binding, which generates the binding site for D-myo-inositol 3-phosphate [3].

[Orthologs]
- D-inositol-3-phosphate glycosyltransferase (mshA, K15521)

[History]
- EC 2.4.1.250 created 2010

[References]
- Newton GL et al. The glycosyltransferase gene encoding the enzyme catalyzing the first step of mycothiol biosynthesis (mshA). J Bacteriol 185:3476-9 (2003) PMID:12754249
- Newton GL et al. Biochemistry of the initial steps of mycothiol biosynthesis. J Biol Chem 281:33910-20 (2006) PMID:16940050
- Vetting MW et al. Structural and enzymatic analysis of MshA from Corynebacterium glutamicum: substrate-assisted catalysis. J Biol Chem 283:15834-44 (2008) PMID:18390549
